EC 3.4.13.9: Xaa-Pro dipeptidase (BRENDA) (part 3 of 7)
Reaction: hydrolysis of Xaa-/-Pro dipeptides; also acts on aminoacyl-hydroxyproline analogs. No action on Pro-Pro
Variants in Homo sapiens: construction and expression of leucine zipper mutants and active site mutants, the former show no remaining activity, while the latter are not catalytically active but are still able to dimerize [Chiravuri 2000a]; Y231del (homozygous mutation observed in two unrelated patients with enzyme deficiency. Mutation results in loss of enzyme activity in skin fibroblasts. Long-term cultured fibroblasts bearing the mutant accumulate Gly-L-Pro dipeptide intracellularly) [Lupi 2004]; F822A (site-directed mutagenesis, the mutant enzyme shows reduced activity compared to the wild-type enzyme) [Lee 2006]; H859A (site-directed mutagenesis, the mutant enzyme shows reduced activity compared to the wild-type enzyme) [Lee 2006]; V833A (site-directed mutagenesis, the mutant enzyme shows reduced activity compared to the wild-type enzyme) [Lee 2006]; Y844A (site-directed mutagenesis, the mutant enzyme shows reduced activity compared to the wild-type enzyme) [Lee 2006]; G278D (naturally occuring point mutation causing prolidase deficiency) [Lupi 2008]; G448R (naturally occuring point mutation causing prolidase deficiency) [Lupi 2008]; complete map of the known PEPD mutant alleles causing prolidase deficiency, which is a rare recessive disorder characterized by severe skin lesions, single amino acid substitutions, exon splicing, deletions and a duplication are described as causative for the disease and are mainly located at highly conserved amino acids in the sequence of prolidase, genotype-phenotype correlation, clinical phenotype, overview [Lupi 2008]; R184Q (naturally occuring point mutation causing prolidase deficiency) [Lupi 2008]; R265X (naturally occuring point mutation causing prolidase deficiency) [Lupi 2008]; R276N (naturally occuring point mutation causing prolidase deficiency) [Lupi 2008]; S202F (naturally occuring point mutation causing prolidase deficiency) [Lupi 2008]; enzyme decficiency leads to a rare autosomal recessive disease, characterized by a wide range of clinical outcomes, including severe skin lesions, mental retardation, and infections of the respiratory tract, genotype/phenotype relationship, overview [Lupi 2006]; A212P (naturally occuring mutation involved in prolidase deficiency) [Falik-Zaccai 2010]; L368R (naturally occuring mutation involved in prolidase deficiency) [Falik-Zaccai 2010]; identification of 17 mutations involved in prolidase deficiency, a rare, pan-ethnic, autosomal recessive disease with a broad phenotypic spectrum. Phenotypes of 20 prolidase deficient patients of Arab Moslem and Druze origin from 10 kindreds residing in northern Israel, overview [Falik-Zaccai 2010]
Variants in Homo sapiens: S202F (naturally occuring mutation involved in prolidase deficiency) [Falik-Zaccai 2010]; Y256X (a homozygous nonsense C > G transition at nucleotide 768 is a naturally occuring mutation, which leads to recalcitrant leg ulceration, splenomegaly, and photosensitive rash due to prolidase deficiency, phenotype, overview) [Klar 2010]
Subunits in Homo sapiens: dimer (2 * 54305, calculation from DNA sequence) [Endo 1989]; dimer (2 * 53000-58000, SDS-PAGE) [Richter 1989, Myara 1994]; oligomer (x * 58000, SDS-PAGE) [Underwood 1999]; dimer (2 * 56000, SDS-PAGE, prolidase I from normal human and mother of patient with prolidase deficiencyr) [Ohhashi 1990]; dimer (2 * 95000, SDS-PAGE, prolidase II from normal human and patient's mother) [Ohhashi 1990]; dimer (2 * 58000) [Araki 2001]; enzyme contains a leucine zipper motif [Araki 2001]; dimer (2 * 58000, homodimerization via leucine zipper motif is required for activity, the active site is not required for dimerization) [Chiravuri 2000a]; x * 58000, processed glycoslyated enzyme, SDS-PAGE, x * 53000, unprocessed enzyme, SDS-PAGE [Chiravuri 2000b]; x * 56000, SDS-PAGE [Wang 2004b, Wang 2005]; x * 73000, SDS-PAGE [Wang 2006b]; dimer (2 * 105000, recombinant His-tagged enzyme, SDS-PAGE) [Lee 2006]; hydrodynamic properties of wild-type and mutant DPP8s, overview [Lee 2006]; dimer (2 * 54305, sequence calculation, 2 * 55000-58000, native enzyme from different tissues, 2 * 56000, recombinant enzyme from Saccharomyces cerevisiae, 2 * 73000, recombinant enzyme from Pichia pastoris, 2 * 58000, recombinant enzyme from CHO cells, 2 * 57000, recombinant enzyme from Escherichia coli) [Lupi 2008]; crystal structure and active site organization, overview [Lupi 2008]; x * 58000, recombinant enzyme, SDS-PAGE [Lupi 2006]; molecular modeling [Lupi 2006]; dimer [Theriot 2009]; dimer (structure comparison to the enzyme from Pyrococcus horikoshii OT3 prolidase, overview) [Besio 2010]; homodimer [Horoz 2010]
Molecular weight in Homo sapiens: 54305 Da (2 * 54305, calculation from DNA sequence) [Endo 1989]; 108000-116000 Da (gel filtration) [Richter 1989]; 58000 Da (x * 58000, SDS-PAGE) [Underwood 1999]; 120000 Da (gel filtration) [Underwood 1999]; 115000 Da (gel filtration) [Myara 1994]; 56000 Da (2 * 56000, SDS-PAGE, prolidase I from normal human and mother of patient with prolidase deficiencyr) [Ohhashi 1990]; 95000 Da (2 * 95000, SDS-PAGE, prolidase II from normal human and patients mother) [Ohhashi 1990]; 108000-116000 Da (gel filtration, prolidase I from normal human and mother of patient with prolidase deficiency) [Ohhashi 1990]; 185000 Da (gel filtration, prolidase II from normal human and mother of patient with prolidase deficiencyr) [Ohhashi 1990]; 165000 Da (gel filtration, prolidase II) [Masuda 1994]; 58000 Da (2 * 58000) [Araki 2001]; 58000 Da (2 * 58000, homodimerization via leucine zipper motif is required for activity, the active site is not required for dimerization) [Chiravuri 2000a]; 120000-130000 Da (gel filtration) [Chiravuri 2000a]; 53000 Da (x * 58000, processed glycoslyated enzyme, SDS-PAGE, x * 53000, unprocessed enzyme, SDS-PAGE) [Chiravuri 2000b]; 58000 Da (x * 58000, processed glycoslyated enzyme, SDS-PAGE, x * 53000, unprocessed enzyme, SDS-PAGE) [Chiravuri 2000b]; 56000 Da (x * 56000, SDS-PAGE) [Wang 2004b, Wang 2005]; 73000 Da (x * 73000, SDS-PAGE) [Wang 2006b]; hydrodynamic properties of wild-type and mutant DPP8s [Lee 2006]; 105000 Da (2 * 105000, recombinant His-tagged enzyme, SDS-PAGE) [Lee 2006]; 210000 Da (analytical ultracentrifugation) [Lee 2006]; 54305 Da (2 * 54305, sequence calculation, 2 * 55000-58000, native enzyme from different tissues, 2 * 56000, recombinant enzyme from Saccharomyces cerevisiae, 2 * 73000, recombinant enzyme from Pichia pastoris, 2 * 58000, recombinant enzyme from CHO cells, 2 * 57000, recombinant enzyme from Escherichia coli) [Lupi 2008]; 56000 Da (2 * 54305, sequence calculation, 2 * 55000-58000, native enzyme from different tissues, 2 * 56000, recombinant enzyme from Saccharomyces cerevisiae, 2 * 73000, recombinant enzyme from Pichia pastoris, 2 * 58000, recombinant enzyme from CHO cells, 2 * 57000, recombinant enzyme from Escherichia coli) [Lupi 2008]; 57000 Da (2 * 54305, sequence calculation, 2 * 55000-58000, native enzyme from different tissues, 2 * 56000, recombinant enzyme from Saccharomyces cerevisiae, 2 * 73000, recombinant enzyme from Pichia pastoris, 2 * 58000, recombinant enzyme from CHO cells, 2 * 57000, recombinant enzyme from Escherichia coli) [Lupi 2008]
Molecular weight in Homo sapiens: 58000 Da (2 * 54305, sequence calculation, 2 * 55000-58000, native enzyme from different tissues, 2 * 56000, recombinant enzyme from Saccharomyces cerevisiae, 2 * 73000, recombinant enzyme from Pichia pastoris, 2 * 58000, recombinant enzyme from CHO cells, 2 * 57000, recombinant enzyme from Escherichia coli) [Lupi 2008]; 73000 Da (2 * 54305, sequence calculation, 2 * 55000-58000, native enzyme from different tissues, 2 * 56000, recombinant enzyme from Saccharomyces cerevisiae, 2 * 73000, recombinant enzyme from Pichia pastoris, 2 * 58000, recombinant enzyme from CHO cells, 2 * 57000, recombinant enzyme from Escherichia coli) [Lupi 2008]; 123000 Da (recombinant enzyme from Escherichia coli) [Lupi 2008]; 58000 Da (x * 58000, recombinant enzyme, SDS-PAGE) [Lupi 2006]; 56000 Da (SDS-PAGE) [Bielawski 2008]
pH optimum in Homo sapiens: 7.25-7.5 (prolidase I) [Masuda 1994]; 7.5-8 (prolidase II) [Masuda 1994]; 7.8 (assay at) [Muszynska 2001, Karna 2001, Surazynski 2001, Uramatsu 2007, Son 2007, Cechowska-Pasko 2006, Galicka 2007, Miltyk 2007, Besio 2010]; 6 (assay at) [Araki 2001]; 5 (dipeptidase activity, 20% of maximum activity) [Wang 2005]; 8 (dipeptidase activity) [Wang 2005]; 10 (dipeptidase activity, 80% of maximum activity) [Wang 2005]; 7.8 [Lupi 2008, Lupi 2006]; 7 (assay at) [Ipcioglu 2008, Toy 2010, Toy 2009, Akcakoyun 2010]; 7.6 (assay at) [Yuan 2006]; 8 (assay at) [Citak Kurt 2008, Savas 2010, Horoz 2010, Cakmak 2010]
pH range in Homo sapiens: 5-7.5 [Underwood 1999]
Temperature optimum in Homo sapiens: 37 °C (assay at) [Muszynska 2001, Karna 2001, Araki 2001, Surazynski 2001, Uramatsu 2007, Son 2007, Ipcioglu 2008, Yuan 2006, Cechowska-Pasko 2006, Galicka 2007, Miltyk 2007, Citak Kurt 2008, Toy 2010, Savas 2010, Horoz 2010, Cakmak 2010, Toy 2009, Akcakoyun 2010]; 50 °C (dipeptidase activity, sharp decrease in activity above) [Wang 2005]; 37-50 °C (native enzyme) [Lupi 2008]; 50 °C (recombinant enzyme) [Lupi 2008]; 50 °C [Lupi 2006]; 40 assay at [Mittal 2007]; 50 °C (assay at) [Besio 2010]
Temperature range in Homo sapiens: 37-50 °C (50% of maximal activity at 37°C) [Lupi 2006]
Thermal stability in Homo sapiens: 48 °C (abnormal prolidase, inactivation above) [Butterworth 1985]
Stability in Homo sapiens: Mn2+ and GSH stabilize the untagged recombinant enzyme [Lupi 2006]; PEG and glycerol stabilize the enzyme [Lupi 2006]
Storage in Homo sapiens: 37°C, purified recombinant enzyme, loss of almost all activity after 2 days, 70% remaining activity after one day for the detagged enzyme, 47% remaining activity for the tagged enzyme [Lupi 2006]; 37°C, recombinant enzyme from expression in Escherichia coli, stable for 6 days [Theriot 2009]
Cloning in Homo sapiens: DNA and amino acid sequence analysis, high homology to dipeptidyl-peptidase II, EC 3.4.14.2 [Araki 2001]; expression of the enzyme, tagged with either HA-tag or Myc-tag, in 293T cells, expressio of mutant enzymes in Escherichia coli XL1-Blue [Chiravuri 2000a]; DNA sequence determination and analysis, expression in human 293T fibroblastic cells as GFP- and Myc-tagged enzymes [Chiravuri 2000b]; expression of His-tagged wild-type and mutant enzymes in HEK-293T cells, expression in Spodoptera frugiperda Sf9 cells via baculovirus infection system [Lee 2006]; expression of wild-type and mutant enzymes in Escherichia coli, CHO cells, Pichia pastoris, or Saccharomyces cerevisiae, DNA and amino acid sequence determination and anaylsis, recombinant human prolidase expressed in Pichia pastoris catalyzes the hydrolysis of organophosphorus compounds as well as the digestion of Gly-Pro dipeptides [Lupi 2008]; gene PEPD, localized on chromosome 19, genetic structure and organization, expression in CHO cells and in colorectal cancer cells [Lupi 2008]; expression of N-terminally His-tagged enzyme in Escherichia coli strain BL21 (DE3) under the control of the cytomegalovirus promoter and the SP163 enhancer [Lupi 2006]; expression in Escherichia coli [Theriot 2009]; expression of N-etrminally His-tagged enzyme in Escherichia coli strain BL21 [Besio 2010]
Purification in Homo sapiens: prolidase I and II [Myara 1989, Myara 1994, Ohhashi 1990, Masuda 1994]; 2 isoenzymes [Butterworth 1985]; partially [Masuda 1994]; to homogeneity [Araki 2001]; from JURKAT cells [Chiravuri 2000b]; recombinant enzyme, expression in Saccharomyces cerevisiae [Wang 2005]; recombinant His-tagged wild-type and mutant enzymes from HEK-293T cells by nickel affinity and anion exchange chromatography, followed by gel filtration [Lee 2006]; recombinant His-tagged enzyme from Escherichia coli by nickel affinity chromatography, removal of His-tag by factor Xa [Lupi 2008]; recombinant N-terminally His-tagged enzyme from Escherichia coli by nickel affinity chromatography to homogeneity, on-column digestion of the N-terminal His-tag by factor Xa [Lupi 2006]
Application in Homo sapiens: medicine (enzyme is a possible target for doxycyclin-induced inhibition of collagen synthesis in the treatment of osteoarthritis) [Karna 2001]; medicine (patients with severe phenotype of enzyme deficiency showing infection, hepatosplenomegaly, thrombocytopenia, classic skin ulcers, and multisystem involvement. Enzyme activity in patients is nearly undetectable due to a single nucleotide mutation c.793 T>C in exon 11, resulting in a premature stop codon at amino acid residue 265) [Wang 2006a]; medicine (elevated pH-value in vaginal fluid accompanied by high sialidase and high enzyme activity are associated with low and verly low birth weight and early preterm at less than 35 or 32 weeks gestation) [Cauci 2005]; medicine (no statistical difference in serum enzyme activity between postmenopausal osteoporotic, postmenopausal nonosteoporotic and premenopausal healthy women. No significant correlations between serum enzyme level and any biomarkers of bone turnover as well as bone mineral density) [Verit 2006]; medicine (teloid tissue shows up to 4fold increase in enzyme activity compared to normal skin. Elevated enzyme activity is accompanied by increase in concentrations of aminoterminal propeptide of type I procollagen and carboxyterminal telopeptide of type I collagen and increased collagen turnover index) [Duong 2006]; medicine (enzyme activity in normal human erythrocyte is strongly enhanced by Gly, L-Ala, L-Ser with MnCl2 and enhanced by D-Leu and D-Val. L-Val and L-Leu are strong inhibitors. Enzyme activity in a patient with enzyme deficiency is also enhanced by Gly, L-Ala, and L-Ser and by D-Leu and L-Val, L-Leu is inhibitory) [Liu 2004]; drug development (the enzyme is used as target enzyme for specific melanoma prodrug activation) [Lupi 2008]; food industry (prolidase can be used in dietary industry as bitterness reducing agent) [Lupi 2008]; drug development (the enzyme is a target in breast cancer therapy) [Cechowska-Pasko 2006]; diagnostics (cord blood prolidase activity may be a good indicator of fetal maturation and gestational age) [Citak Kurt 2008]; medicine (the presence of atrial fibrillation in patients with severe mitral stenosis may be associated with the plasma prolidase activity) [Rabus 2008]; medicine (serum prolidase activity is significantly associated with the presence and severity of coronary artery disease, elevated serum prolidase activity may be an independent predictor of coronary atherosclerosis) [Yildiz 2008]
Application in Homo sapiens: medicine (the serum prolidase enzyme activity of patients with steatohepatitis is significantly increased compared with the patients with simple steatosis and controls, serum prolidase enzyme activity is positively correlated with the grade of liver fatty infiltration, lobular inflammation, non-alcoholic fatty liver disease activity score, and stage of fibrosis, serum prolidase enzyme activity is the best predictor for distinguishing steatohepatitis from simple steatosis) [Kayadibi 2008]; medicine (prolidase-loaded chitosan nanoparticles permit to restore prolidase activity in prolidase deficiency fibroblasts for 8 days) [Colonna 2008a]; medicine (prolidase activity in bronchial asthma and pathogenesis is significant as a collagen turnover indicator and can be used in both to evaluate pathogenesis and prognosis) [Cakmak 2009]; diagnostics (prolidase is a potential biomarker for melanoma, and the enzyme is a target for drug development in cancer therapy) [Theriot 2009]; drug development (prolidase is a potential biomarker for melanoma, and the enzyme is a target for drug development in cancer therapy) [Theriot 2009]; medicine (Recombinant human prolidase is used for enzyme replacement therapy in prolidase deficiency) [Theriot 2009]; diagnostics (prolidase is a marker of collagen turnover) [Vural 2011]; diagnostics (prolidase activity may be a useful adjunctive tool in predicting liver fibrosis, especially in the absence of advanced fibrosis and other conditions, which may affect the interpretation of prolidase activity) [Horoz 2010]
Names used in Homo sapiens: quiescent cell proline dipeptidase (QPP) [Underwood 1999, Chiravuri 1999]; enzyme belongs to the methionyl amino peptidase family M24, fomerly EC 3.4.3.7 [Muszynska 2001, Karna 2001, Araki 2001, Chiravuri 2000a, Chiravuri 2000b, Surazynski 2001]; prolidase [Muszynska 2001, Uramatsu 2007, Lupi 2008, Son 2007, Buszman 2006, Ipcioglu 2008, Yuan 2006, Lupi 2006, Cechowska-Pasko 2006, Miltyk 2007, Citak Kurt 2008, Mittal 2007, Rabus 2008, Yildiz 2008, Kayadibi 2008, Colonna 2008a, Zhou 2008, Cakmak 2009, Bielawski 2008, Theriot 2009, Falik-Zaccai 2010, Vural 2011, Besio 2010, Camuzcuoglu 2009, Klar 2010]; prolidase [Vural 2010, Toy 2010, Horoz 2010, Cakmak 2010, Toy 2009, Akcakoyun 2010]; prolidase (exopeptidase) [Karna 2001]; QPP [Araki 2001, Chiravuri 2000a, Chiravuri 2000b]; quiescent cell proline dipeptidase [Araki 2001, Chiravuri 2000a, Chiravuri 2000b]; post-proline-cleaving aminopeptidase [Chiravuri 2000b]; prolidase (imidodipeptidase) [Surazynski 2001]; DPP8 [Lee 2006]; DPP8 belongs to the family of prolyl dipeptidases [Lee 2006]; prolyl dipeptidase [Lee 2006]; PepD [Lupi 2008]; peptidase D [Lupi 2008]; PLD [Yuan 2006, Zhou 2008]; the enzyme is a member of the metallopeptidase family [Lupi 2006]; prolidase I (isozyme) [Uramatsu 2009]; prolidase II (isozyme) [Uramatsu 2009]; prolidase prolidase hydrolyses dipeptides containing C-terminal proline and hydroxyproline [Dunn 2008]; prolidase belongs to a subclass of metallopeptidases that contain a dinuclear active-site metal cluster, and further into a smaller class of metalloenzymes known as the pita-bread enzymes [Theriot 2009]; proline iminopeptidase [Theriot 2009]; serum prolidase [Savas 2010]
Specific activity (µmol/min/mg) in Homo sapiens: specific activities with melphalan and prodrugs in cancer cell lines, overview [Mittal 2007]
pH Optimum in Homo sapiens: 7.8 8 assay at [Mittal 2007]

References:
[Endo 1989] Endo, F.; Tanoue, A.; Nakai, H.; Hata, A.; Indo, Y.; Titani, K.; Matsuda, I. Primary structure and gene localization of human prolidase (1989), J. Biol. Chem., 264, 4476-4481.
[Myara 1989] Myara, I.; Moatti, N.; Lemonnier, A. Separation of two erythrocyte prolidase isoforms by fast protein liquid chromatography; application to prolidase deficiency (1989), J. Chromatogr., 493, 170-175.
[Richter 1989] Richter, A.M.; Lancaster, G.L.; Choy, F.Y.M.; Hechtman, P. Purification and characterization of activated human erythrocyte prolidase (1989), Biochem. Cell Biol., 67, 34-41.
[Butterworth 1985] Butterworth, J.; Priestman, D.A. Prolidases of human skin fibroblasts (1985), Biochem. Soc. Trans., 13, 237.
[Underwood 1999] Underwood, R.; Chiravuri, M.; Lee, H.; Schmitz, T.; Kabcenell, A.K.; Yardley, K.; Huber, B.T. Sequence, purification, and cloning of an intracellular serine protease, quiescent cell proline dipeptidase (1999), J. Biol. Chem., 274, 34053-34058.
[Myara 1994] Myara, I.; Cosson, C.; Moatti, N.; Lemonnier, A. Human kidney prolidase--purification, preincubation properties and immunological reactivity (1994), Int. J. Biochem., 26, 207-214.
[Ohhashi 1990] Ohhashi, T.; Ohno, t.; Arata, J.; Sugahara, K.; Kodama, H. Characterization of prolidase I and II from erythrocytes of a control, a patient with prolidase deficiency and her mother (1990), Clin. Chim. Acta, 187, 1-10.
[Chiravuri 1999] Chiravuri, M.; Schmitz, T.; Yardley, K.; Underwood, R.; Dayal, Y.; Huber, B.T. A novel apoptotic pathway in quiescent lymphocytes identified by inhibition of a post-proline cleaving aminodipeptidase: a candidate target protease, quiescent cell proline dipeptidase (1999), J. Immunol., 163, 3092-3099.
[Masuda 1994] Masuda, S.; Watanabe, H.; Morioka, M.; Fujita, Y.; Ageta, T.; Kodama, H. Characteristics of partially purified prolidase and prolinase from the human prostate (1994), Acta Med. Okayama, 48, 173-179.
[Muszynska 2001] Muszynska, A.; Wolczynski, S.; Palka, J. The mechanism for anthracycline-induced inhibition of collagen biosynthesis (2001), Eur. J. Pharmacol., 411, 17-25.
[Karna 2001] Karna, E.; Palka, J.; Wolczynski, S. Doxycycline-induced inhibition of prolidase activity in human skin fibroblasts and its involvement in impaired collagen biosynthesis (2001), Eur. J. Pharmacol., 430, 25-31.
[Araki 2001] Araki, H.; Li, Y.; Yamamoto, Y.; Haneda, M.; Nishi, K.; Kikkawa, R.; Ohkubo, I. Purification, molecular cloning, and immunohistochemical localization of dipeptidyl peptidase II from the rat kidney and its identity with quiescent cell proline dipeptidase (2001), J. Biochem., 129, 279-288.
[Chiravuri 2000a] Chiravuri, M.; Lee, H.; Mathieu, S.L.; Huber, B.T. Homodimerization via a leucine zipper motif is required for enzymatic activity of quiescent cell proline dipeptidase (2000), J. Biol. Chem., 275, 26994-26999.
[Chiravuri 2000b] Chiravuri, M.; Agarraberes, F.; Mathieu, S.L.; Lee, H.; Huber, B.T. Vesicular localization and characterization of a novel post-proline-cleaving aminodipeptidase, quiescent cell proline dipeptidase (2000), J. Immunol., 165, 5695-5702.
[Surazynski 2001] Surazynski, A.; Palka, J.; Wolczynski, S. Phosphorylation of prolidase increases the enzyme activity (2001), Mol. Cell. Biochem., 220, 95-101.
[Wang 2004b] Wang, S.H.; Liu, M.; Chi, M.G.; Wang, Q.D.; Sun, M.J. Production of human liver prolidase by Saccharomyces cerevisiae as host cells (2004), Acta Pharmacol. Sin., 25, 794-800.
[Wang 2006a] Wang, H.; Kurien, B.T.; Lundgren, D.; Patel, N.C.; Kaufman, K.M.; Miller, D.L.; Porter, A.C.; DSouza, A.; Nye, L.; Tumbush, J.; Hupertz, V.; Kerr, D.S.; Kurono, S.; Matsumoto, H.; Scofield, R.H. A nonsense mutation of PEPD in four Amish children with prolidase deficiency (2006), Am. J. Med. Genet. A, 140, 580-585.
[Cauci 2005] Cauci, S.; McGregor, J.; Thorsen, P.; Grove, J.; Guaschino, S. Combination of vaginal pH with vaginal sialidase and prolidase activities for prediction of low birth weight and preterm birth (2005), Am. J. Obstet. Gynecol., 192, 489-496.
[Verit 2006] Verit, F.F.; Geyikli, I.; Yazgan, P.; Celik, A. Correlations of serum prolidase activity between bone turnover markers and mineral density in postmenopausal osteoporosis (2006), Arch. Gynecol. Obstet., 274, 133-137.
[Wang 2005] Wang, S.H.; Zhi, Q.W.; Sun, M.J. Purification and characterization of recombinant human liver prolidase expressed in Saccharomyces cerevisiae (2005), Arch. Toxicol., 79, 253-259.
[Duong 2006] Duong, H.S.; Zhang, Q.Z.; Le, A.D.; Kelly, A.P.; Kamdar, R.; Messadi, D.V. Elevated prolidase activity in keloids: correlation with type I collagen turnover (2006), Br. J. Dermatol., 154, 820-828.
[Liu 2004] Liu, G.; Nakayama, K.; Awata, S.; Wang, W.; Yamashita, K.; Manabe, M.; Kodama, H. Effects of amino acids and its metabolites on prolidase activity against various iminodipeptides in erythrocytes from normal human and a patient with prolidase deficiency (2004), Clin. Chim. Acta, 350, 211-217.
[Lupi 2004] Lupi, A.; De Riso, A.; Torre, S.D.; Rossi, A.; Campari, E.; Vilarinho, L.; Cetta, G.; Forlino, A. Characterization of a new PEPD allele causing prolidase deficiency in two unrelated patients: natural-occurrent mutations as a tool to investigate structure-function relationship (2004), J. Hum. Genet., 49, 500-506.
[Wang 2006b] Wang, S.H.; Zhi, Q.W.; Sun, M.J. Dual activities of human prolidase (2006), Toxicol. In Vitro, 20, 71-77.
[Uramatsu 2007] Uramatsu, M.; Liu, G.; Uramatsu, S.; Zhang, M.; Wang, W.; Nakayama, K.; Manabe, M.; Kodama, H. Different effects of sulfur amino acids on prolidase and prolinase activity in normal and prolidase-deficient human erythrocytes (2007), Clin. Chim. Acta, 375, 129-135.
[Lee 2006] Lee, H.J.; Chen, Y.S.; Chou, C.Y.; Chien, C.H.; Lin, C.H.; Chang, G.G.; Chen, X. Investigation of the dimer interface and substrate specificity of prolyl dipeptidase DPP8 (2006), J. Biol. Chem., 281, 38653-38662.
[Lupi 2008] Lupi, A.; Tenni, R.; Rossi, A.; Cetta, G.; Forlino, A. Human prolidase and prolidase deficiency: an overview on the characterization of the enzyme involved in proline recycling and on the effects of its mutations (2008), Amino Acids, 35, 739-752.
[Son 2007] Son, E.D.; Choi, G.H.; Kim, H.; Lee, B.; Chang, I.S.; Hwang, J.S. Alpha-ketoglutarate stimulates procollagen production in cultured human dermal fibroblasts, and decreases UVB-induced wrinkle formation following topical application on the dorsal skin of hairless mice (2007), Biol. Pharm. Bull., 30, 1395-1399.
[Buszman 2006] Buszman, E.; Wrzesniok, D.; Surazynski, A.; Patka, J.; Moleda, K. Effect of melanin on netilmicin-induced inhibition of collagen biosynthesis in human skin fibroblasts (2006), Bioorg. Med. Chem., 14, 8155-8161.
[Ipcioglu 2008] Ipcioglu, O.M.; Ozcan, O.; Gultepe, M.; Deniz, O.; Akgul, E.O. Prolidase activity in serum and pleural fluids in patients with tuberculous pleural effussion (2008), Clin. Biochem., 41, 670-675.
[Yuan 2006] Yuan, J.; Wei, H.; Jin, W.; Yang, X.; Wang, E. Kinetic study of paracetamol on prolidase activity in erythrocytes by capillary electrophoresis with Ru(bpy)3 2+ electrochemiluminescence detection (2006), Electrophoresis, 27, 4047-4051.
[Lupi 2006] Lupi, A.; Della Torre, S.; Campari, E.; Tenni, R.; Cetta, G.; Rossi, A.; Forlino, A. Human recombinant prolidase from eukaryotic and prokaryotic sources. Expression, purification, characterization and long-term stability studies (2006), FEBS J., 273, 5466-5478.
[Cechowska-Pasko 2006] Cechowska-Pasko, M.; Palka, J.; Wojtukiewicz, M.Z. Enhanced prolidase activity and decreased collagen content in breast cancer tissue (2006), Int. J. Exp. Pathol., 87, 289-296.
[Galicka 2007] Galicka, A.; Nazaruk, J. Stimulation of collagen biosynthesis by flavonoid glycosides in skin fibroblasts of osteogenesis imperfecta type I and the potential mechanism of their action (2007), Int. J. Mol. Med., 20, 889-895.
[Miltyk 2007] Miltyk, W.; Karna, E.; Palka, J.A. Prolidase-independent mechanism of camptothecin-induced inhibition of collagen biosynthesis in cultured human skin fibroblasts (2007), J. Biochem., 141, 287-292.
[Citak Kurt 2008] Citak Kurt, A.N.; Ustundag, B.; Akarsu, S.; Kurt, A.; Yilmaz, E.; Ocal, C.; Aygun, A.D. Cord blood prolidase activity correlates with gestational age and birth weight (2008), Neonatology, 94, 110-112.
[Mittal 2007] Mittal, S.; Song, X.; Vig, B.S.; Amidon, G.L. Proline prodrug of melphalan targeted to prolidase, a prodrug activating enzyme overexpressed in melanoma (2007), Pharm. Res., 24, 1290-1298.
[Uramatsu 2009] Uramatsu, S.; Liu, G.; Yang, Q.; Uramatsu, M.; Chi, H.; Lu, J.; Yamashita, K.; Kodama, H. Characterization of prolidase I and II purified from normal human erythrocytes: comparison with prolidase in erythrocytes from a patient with prolidase deficiency (2009), Amino Acids, 37, 543-551.
[Rabus 2008] Rabus, M.; Demirbag, R.; Yildiz, A.; Tezcan, O.; Yilmaz, R.; Ocak, A.R.; Alp, M.; Erel, O.; Aksoy, N.; Yakut, C. Association of prolidase activity, oxidative parameters, and presence of atrial fibrillation in patients with mitral stenosis (2008), Arch. Med. Res., 39, 519-524.
[Dunn 2008] Dunn, R.; Dolianitis, C. Prolidase deficiency: the use of topical proline for treatment of leg ulcers (2008), Australas. J. Dermatol., 49, 237-238.
[Yildiz 2008] Yildiz, A.; Demirbag, R.; Yilmaz, R.; Gur, M.; Altiparmak, I.H.; Akyol, S.; Aksoy, N.; Ocak, A.R.; Erel, O. The association of serum prolidase activity with the presence and severity of coronary artery disease (2008), Coron. Artery Dis., 19, 319-325.
[Kayadibi 2008] Kayadibi, H.; Gueltepe, M.; Yasar, B.; Ince, A.T.; Ozcan, O.; Ipcioglu, O.M.; Kurdas, O.O.; Bolat, B.; Benek, Y.Z.; Guveli, H.; Atalay, S.; Ozkara, S.; Keskin, O. Diagnostic value of serum prolidase enzyme activity to predict the liver histological lesions in non-alcoholic fatty liver disease: A surrogate marker to distinguish steatohepatitis from simple steatosis (2008), Digest. Dis. Sci., 54, 1764-1771.
[Colonna 2008a] Colonna, C.; Conti, B.; Perugini, P.; Pavanetto, F.; Modena, T.; Dorati, R.; Iadarola, P.; Genta, I. Ex vivo evaluation of prolidase loaded chitosan nanoparticles for the enzyme replacement therapy (2008), Eur. J. Pharm. Biopharm., 70, 58-65.
[Zhou 2008] Zhou, L.; Yuan, J.; Yin, J.; Wang, E. Kinetic study of prolidase activity in erythrocytes against different substrates using capillary electrophoresis with electrochemiluminescence detection (2008), J. Chromatogr. A, 1200, 255-259.
[Cakmak 2009] Cakmak, A.; Zeyrek, D.; Atas, A.; Celik, H.; Aksoy, N.; Erel, O. Serum prolidase activity and oxidative status in patients with bronchial asthma (2009), J. Clin. Lab. Anal., 23, 132-138.
[Bielawski 2008] Bielawski, K.; Bielawska, A.; S?odownik, T.; Bo?kun-Skornicka, U.; Muszy?ska, A. Proline-linked nitrosoureas as prolidase-convertible prodrugs in human breast cancer cells (2008), Pharmacol. Rep., 60, 171-182.
[Theriot 2009] Theriot, C.M.; Tove, S.R.; Grunden, A.M. Biotechnological applications of recombinant microbial prolidases (2009), Adv. Appl. Microbiol., 68, 99-132.
[Falik-Zaccai 2010] Falik-Zaccai, T.; Khayat, M.; Luder, A.; Frenkel, P.; Magen, D.; Brik, R.; Gershoni-Baruch, R.; Mandel, H. A broad spectrum of developmental delay in a large cohort of prolidase deficiency patients demonstrates marked interfamilial and intrafamilial phenotypic variability (2010), Am. J. Med. Genet. B Neuropsychiatr. Genet., 153, 46-56.
[Vural 2011] Vural, M.; Toy, H.; Camuzcuoglu, H.; Aksoy, N. Comparison of prolidase enzyme activities of maternal serum and placental tissue in patients with early pregnancy failure (2011), Arch. Gynecol. Obstet., 283, 953-958.
[Besio 2010] Besio, R.; Alleva, S.; Forlino, A.; Lupi, A.; Meneghini, C.; Minicozzi, V.; Profumo, A.; Stellato, F.; Tenni, R.; Morante, S. Identifying the structure of the active sites of human recombinant prolidase (2010), Eur. Biophys. J., 39, 935-945.
[Camuzcuoglu 2009] Camuzcuoglu, H.; Arioz, D.T.; Toy, H.; Kurt, S.; Celik, H.; Aksoy, N. Assessment of preoperative serum prolidase activity in epithelial ovarian cancer (2009), Eur. J. Obstet. Gynecol. Reprod. Biol., 147, 97-100.
[Klar 2010] Klar, A.; Navon-Elkan, P.; Rubinow, A.; Branski, D.; Hurvitz, H.; Christensen, E.; Khayat, M.; Falik-Zaccai, T.C. Prolidase deficiency: it looks like systemic lupus erythematosus but it is not (2010), Eur. J. Pediatr., 169, 727-732.
[Vural 2010] Vural, M.; Camuzcuoglu, H.; Toy, H.; Aksoy, N. Amniotic fluid prolidase activity and oxidative status in neural tube defects (2010), Fetal. Diagn. Ther., 28, 34-39.
[Toy 2010] Toy, H.; Camuzcuoglu, H.; Camuzcuoglu, A.; Celik, H.; Aksoy, N. Decreased serum prolidase activity and increased oxidative stress in early pregnancy loss (2010), Gynecol. Obstet. Invest., 69, 122-127.
[Savas 2010] Savas, M.; Yeni, E.; Celik, H.; Ciftci, H.; Utangac, M.; Oncel, H.; Altunkol, A.; Verit, A. The association of serum prolidase activity and erectile dysfunction (2010), J. Androl., 31, 146-154.
[Horoz 2010] Horoz, M.; Aslan, M.; Bolukbas, F.F.; Bolukbas, C.; Nazligul, Y.; Celik, H.; Aksoy, N. Serum prolidase enzyme activity and its relation to histopathological findings in patients with non-alcoholic steatohepatitis (2010), J. Clin. Lab. Anal., 24, 207-211.
[Cakmak 2010] Cakmak, A.; Soker, M.; Koc, A.; Aksoy, N. Prolidase activity and oxidative status in patients with thalassemia major (2010), J. Clin. Lab. Anal., 24, 6-11.
[Toy 2009] Toy, H.; Camuzcuoglu, H.; Arioz, D.T.; Kurt, S.; Celik, H.; Aksoy, N. Serum prolidase activity and oxidative stress markers in pregnancies with intrauterine growth restricted infants (2009), J. Obstet. Gynaecol. Res., 35, 1047-1053.
[Akcakoyun 2010] Akcakoyun, M.; Pala, S.; Esen, O.; Acar, G.; Kargin, R.; Emiroglu, Y.; Tigen, K.; Ozcan, O.; Ipcioglu, O.M.; Esen, A.M. Dilatation of the ascending aorta is associated with low serum prolidase activity (2010), Tohoku J. Exp. Med., 220, 273-277.